Alox15 (MGI:MGI:87997)
GO-CAM causal activity model. Organism: Mus musculus.

Annotated activities:
- Alox15 acts causally upstream of or within bone mineralization [mutant phenotype: PMID 14716014]
- Alox15 acts causally upstream of or within ossification [mutant phenotype: PMID 14716014]
Other statements:
- Alox15 (located in cytoplasm (part of spermatid)) [direct assay: PMID 17426145]